MNXR185568: reaction in the MetaNetX namespace

Reaction: 1-ACYL-2-LINOLEOYL-SN-GLYCERO-3-PHOSPHOC + 2 FERRICYTOCHROME-B5 + 2 H2O = 2 FERROCYTOCHROME-B5 + a 1-acyl-2-(9Z)-octadecenoyl-sn-glycero-3-phosphocholine + O2
Not balanced or not checked.
Compounds:
- 1-ACYL-2-LINOLEOYL-SN-GLYCERO-3-PHOSPHOC (MNXM343279; seedM:cpd21763), C27H49NO8P*, charge 0, SMILES [*]C(=O)OC[C@H](COP(=O)([O-])OCC[N+](C)(C)C)OC(=O)CCCCCCC/C=C\C/C=C\CCCCC
- FERRICYTOCHROME-B5 (MNXM726595; seedM:cpd27029), C34H30FeN4O4*, charge -1, SMILES [*][Fe-]123N4C5=CC6=C(C=C)C(C)=C(C=C7C(C)=C(CCC(=O)[O-])C(=[N+]71)[CH+]C1=C(CCC(=O)[O-])C(C)=C(C=C4C(C=C)=C5C)N12)N63
- H2O (WATER; mnx:WATER), H2O, charge 0, SMILES [H]O[H]
- FERROCYTOCHROME-B5 (MNXM726613; seedM:cpd27031), C34H30FeN4O4*, charge -2, SMILES [*][Fe-2]123N4C5=CC6=C(C=C)C(C)=C(C=C7C(C)=C(CCC(=O)[O-])C(=[N+]71)[CH+]C1=C(CCC(=O)[O-])C(C)=C(C=C4C(C=C)=C5C)N12)N63
- a 1-acyl-2-(9Z)-octadecenoyl-sn-glycero-3-phosphocholine (MNXM732551; chebi:58293), C27H51NO8P*, charge 0, SMILES [*]C(=O)OC[C@H](COP(=O)([O-])OCC[N+](C)(C)C)OC(=O)CCCCCCC/C=C\CCCCCCCC
- O2 (MNXM735438; chebi:15379), O2, charge 0, SMILES O=O

The same reaction in each source database:
- ModelSEED rxn44149: O2 + 2 H+ + 1-ACYL-2-OLEOYL-SN-GLYCERO-3-PHOSPHOCHOL + 2 FERROCYTOCHROME-B5 = 2 H2O + 1-ACYL-2-LINOLEOYL-SN-GLYCERO-3-PHOSPHOC + 2 FERRICYTOCHROME-B5
